Pathway figure: Apoptotic signaling in aging muscles
Paper: Nuclear Apoptosis Contributes to Sarcopenia. Stephen E. Alway, et al. Exerc Sport Sci Rev. ;36(2):51-57. PMC2778230, F3
Possible Homo sapiens genes, matched automatically to the figure's text: ID2, TRADD, BID, BAX, FADD, APAF1, XIAP, ENDOG

Caption: Apoptotic signaling in aging muscles. This figure summarizes the extrinsic death domain pathway and intrinsic pathway for mitochondrial apoptosis in aging muscles under conditions of muscle loss (e.g., unloading, denervation). The increase (+) and the decrease (−) in the direction of the change in apoptotic signaling in response to muscle wasting insults for proteins in these pathways are indicated in muscles from young adult (black) and old (gray) animals. Double positive (++) or double negative (−−) signs indicate a large increase or decrease in protein levels, respectively. Proapoptotic pathways are shown by lines and arrows. A line with a blunt end indicates an antiapoptotic influence. Dotted lines show examples of proapoptotic proteins that are released from the mitochondria in response to muscle wasting, which can either directly (e.g., AIF) or indirectly (e.g., cytochrome c) induce nuclear apoptosis in muscle cells. TRADD, tumor necrosis factor receptor 1 associated death domain.
